(7E,9E,11Z,13E,15R)-(5S,6S)-5,6-epoxyicosa-15-hydroxy-7,9,11,13-tetraenoate (cpd47566) in ModelSEED biochemistry

formula C20H29O4, charge -1, mass 333.447; SMILES CCCCC[C@@H](O)/C=C/C=C\C=C\C=C\[C@@H]1O[C@@H]1CCCC(=O)[O-]; InChIKey YNHSGCYEQVDEOY-VFDAXCTFSA-M

MetaCyc CPD-22262

Formed in:
- (5S,6E,8Z,11Z,13E,15R)-5-hydroperoxy-15-hydroxyicosa-6,8,11,13-tetraenoate => H2O + (7E,9E,11Z,13E,15R)-(5S,6S)-5,6-epoxyicosa-15-hydroxy-7,9,11,13-tetraenoate (rxn57889)
Consumed in:
- H2O + (7E,9E,11Z,13E,15R)-(5S,6S)-5,6-epoxyicosa-15-hydroxy-7,9,11,13-tetraenoate <=> 15 epi-lipoxin A4 (rxn57105)
- H2O + (7E,9E,11Z,13E,15R)-(5S,6S)-5,6-epoxyicosa-15-hydroxy-7,9,11,13-tetraenoate <=> 15 epi-lipoxin B4 (rxn58925)